Pathway figure: Hypothetical scheme of the role of GPS1 in influenza virus polymerase activity
Paper: G Protein Pathway Suppressor 1 Promotes Influenza Virus Polymerase Activity by Activating the NF-κB Signaling Pathway. Tomoko Kuwahara, et al. mBio. 2019 Nov-Dec;10(6):e02867-19. PMC6918087, F8
Automatic matches of the figure's words to Homo sapiens gene names (unchecked): GPS1, CHUK, IKBKB, IKBKG, IKBKE, TBK1, PHGDH, NFKB1, ERVK-9, ERVK-11, ERVK-19

Caption: Hypothetical scheme of the role of GPS1 in influenza virus polymerase activity. The results of our study suggest that GPS1 plays a role in influenza virus polymerase activity via the NF-κB signaling pathway. (A) IκB inhibits the nuclear localization of NF-κB by masking the nuclear localization signal of NF-κB. (B) IκB is phosphorylated by IκB kinase (IKK). (C) GPS1, possibly with M2, supports the polyubiquitination of IκB. (D) Polyubiquitinated IκB is recognized by proteasomes and subjected to proteasomal degradation, and the NLS of NF-κB is exposed. (E) NF-κB translocates to the nucleus, and the NF-κB signaling pathway is activated. (F) Finally, the activation of the NF-κB signaling pathway results in the upregulation of influenza virus polymerase activity. Ub, ubiquitin.
